Organism: Homo sapiens
EC: 2.7.4.24
Specific function: Bifunctional inositol kinase that catalyzes the formation of diphosphoinositol pentakisphosphate (InsP7 or PP-InsP5) and bi-diphosphoinositol tetrakisphosphate (InsP8 or PP2-InsP4). Converts inositolitol hexakisphosphate (InsP6) to InsP7. Also able to convert InsP7 to InsP8. Probably specifically mediates the formation of 4PP-InsP5 and 6PP-InsP5 InsP7 isomers but not of 5PP-IP5 InsP7 isomer. Activated when cells are exposed to hyperosmotic stress.

Reactions:
Adenosine triphosphate + 1D-myo-inositol hexakisphosphate = ADP+1D-myo-inositol 5-diphosphate 1,2,3,4,6-pentakisphosphate (experimental data)
Adenosine triphosphate + 1D-myo-inositol 1,3,4,5,6-pentakisphosphate = ADP+1D-myo-inositol diphosphate tetrakisphosphate (isomeric configuration unknown) (experimental data)
Adenosine triphosphate + 1D-myo-inositol 5-diphosphate pentakisphosphate = ADP+1D-myo-inositol bisdiphosphate tetrakisphosphate (isomeric configuration unknown) (experimental data)
Adenosine triphosphate + 5-Diphosphoinositol pentakisphosphate = ADP+1D-myo-Inositol bisdiphosphate tetrakisphosphate (experimental data; R08964)

Pathways:
Inositol Phosphate Metabolism (SMP00462)

Associated metabolites:
Adenosine triphosphate; ADP; 5-Diphosphoinositol pentakisphosphate

Gene Ontology:
Biological process: inositol metabolic process
Cellular component: cytosol; nucleus
Molecular function: ATP binding; inositol-1,3,4,5,6-pentakisphosphate kinase activity; inositol hexakisphosphate 5-kinase activity; inositol hexakisphosphate 3-kinase activity; inositol hexakisphosphate 1-kinase activity; diphosphoinositol-pentakisphosphate kinase activity; kinase activity

Protein: Inositol hexakisphosphate and diphosphoinositol-pentakisphosphate kinase 1 (gene PPIP5K1, UniProt Q6PFW1, HMDBP12000, locus 15q15.3); also called Diphosphoinositol pentakisphosphate kinase 1, Histidine acid phosphatase domain-containing protein 2A, IP6 kinase, Inositol pyrophosphate synthase 1, InsP6 and PP-IP5 kinase 1, VIP1 homolog, hsVIP1